Automatic matches of the figure's words to Homo sapiens gene names (unchecked): SEMA3A, NRP1, FYN, RAC1, LIMK1

Caption: Proposed mechanism for kCer acting as a Sema3A-like ligand. Sema3A binding: Sema3A binds to Nrp1, recruiting a monomer from an inactive PlexA dimer, resulting in the formation of a hetero-pentameric complex of Sema3A, Nrp1 dimer, and PlexA. Signaling pathway downstream molecule of the Sema3A, Cofilin is phosphorylated, resulting in suppression of actin turnover, causing an inhibition of cell migration. kCer also binds as a Sema3A-like ligand to Nrp1 without Sema3A and forms of the receptor complex to induces an inhibitory effect on cell migration.
Paper: Konjac ceramide (kCer) regulates keratinocyte migration by Sema3A-like repulsion mechanism. Seigo Usuki, et al. Biochem Biophys Rep. 2019 Mar;17:132-138. PMC6319021, F5
Pathway figure: Proposed mechanism for kCer acting as a Sema3A-like ligand
